Organism: Homo sapiens

Regulation collected from pathway and interaction resources:
- AR (Androgen receptor) regulates transcription of [this gene product] [HTRIdb; PMID 20610535]

Intercellular roles and location: intracellular, transmembrane

Target: CHST7
Identifier: Q9NS84
Protein name: Carbohydrate sulfotransferase 7